# RbkR - Methanosarcinales

Organism: Methanosarcinales
Source: RegPrecise 3
Regulator type: Transcription factor
Genomes: Methanosarcina mazei Goe1 (2 genes); Methanosarcina acetivorans C2A (2 genes); Methanococcoides burtonii DSM 6242 (2 genes); Methanosarcina barkeri str. fusaro (2 genes); Methanohalophilus mahii DSM 5219 (2 genes)
Most common sites: TATCTCATAATTGAGACG, CATCTCAAAATTAAGGTA, CATCTCATTATTGAGATG, CGTCTCAAAATTAAGGCA, CGTCTCATATTTGAGATG, CATCTCATATTTGAGGCA

Regulated gene orthologs, most conserved first:
- rbkR (DNA-binding HTH domain in riboflavin kinase / CTP-dependent archaeal riboflavin kinase): 5 of 5 genomes (MM1709, MA0547, Mbur_1724, Mbar_A1523, Mmah_2024)
- ribB (3,4-dihydroxy-2-butanone 4-phosphate synthase): 5 of 5 genomes (MM1710, MA0548, Mbur_1723, Mbar_A1524, Mmah_2023)

Biological process: Riboflavin biosynthesis
Effector: Flavin mononucleotide
Regulator family: [Other]
